Pyruvate metabolism in Acinetobacter baumannii AYE
Subsystem of iCN718, a genome-scale metabolic model of Acinetobacter baumannii AYE. It holds 19 reactions and 28 genes.

reaction | equation | compartment | EC | gene rule | PMID
Malic enzyme (NAD) | L-Malate + Nicotinamide adenine dinucleotide → CO2 + Nicotinamide adenine dinucleotide - reduced + Pyruvate | cytosol | 1.1.1.38, 1.1.1.39 | ABAYE_RS18525 or ABAYE_RS06135 | -
Phosphoenolpyruvate synthase | ATP C10H12N5O13P3 + H2O + Pyruvate → AMP C10H12N5O7P + 2 H+ + Phosphoenolpyruvate + Phosphate | cytosol | 2.7.9.2 | ABAYE_RS07365 | -
Phosphoenolpyruvate carboxylase | CO2 + H2O + Phosphoenolpyruvate → H+ + Oxaloacetate + Phosphate | cytosol | 4.1.1.31 | ABAYE_RS00705 | -
Phosphoenolpyruvate carboxykinase (GTP) | GTP C10H12N5O14P3 + Oxaloacetate ⇌ CO2 + GDP C10H12N5O11P2 + Phosphoenolpyruvate | cytosol | 4.1.1.32 | ABAYE_RS04630 | -
ITPOXAL | ITP C10H11N4O14P3 + Oxaloacetate ⇌ CO2 + IDP C10H11N4O11P2 + Phosphoenolpyruvate | cytosol | - | - | -
D-lactate dehydrogenase | D-Lactate + Nicotinamide adenine dinucleotide ⇌ H+ + Nicotinamide adenine dinucleotide - reduced + Pyruvate | cytosol | 1.1.1.28 | ABAYE_RS18835 | -
L-lactate dehydrogenase | L-Lactate + Nicotinamide adenine dinucleotide ⇌ H+ + Nicotinamide adenine dinucleotide - reduced + Pyruvate | cytosol | 1.1.1.27 | lldD | -
L24DC | CO2 + Pyruvate ⇌ Enol-oxaloacetate | cytosol | - | ABAYE_RS05590 | -
Malic enzyme (NADP) | L-Malate + Nicotinamide adenine dinucleotide phosphate → CO2 + Nicotinamide adenine dinucleotide phosphate - reduced + Pyruvate | cytosol | 1.1.1.40 | ABAYE_RS18525 or ABAYE_RS06135 | -
(S)-Malate:(acceptor) oxidoreductase | Flavin adenine dinucleotide oxidized + L-Malate → Flavin adenine dinucleotide reduced + Oxaloacetate | cytosol | 1.1.5.4 | ABAYE_RS14305 | -
2-alpha-Hydroxyethylthiamine diphosphate lipoamide | Hydroxy ethyl Thiamin diphosphate + Lipoamide C8H15NOS2 ⇌ S-Acetyldihydrolipoamide + Thiamine diphosphate | cytosol | - | ABAYE_RS01320 or (ABAYE_RS09980 or ABAYE_RS09985) | -
Aldehyde dehydrogenase (acetaldehyde, NADP) | Acetaldehyde + H2O + Nicotinamide adenine dinucleotide phosphate ⇌ Acetate + 2 H+ + Nicotinamide adenine dinucleotide phosphate - reduced | cytosol | 1.2.1.4, 1.2.1.-, 1.2.1.5 | ABAYE_RS05595 or ABAYE_RS07685 or ABAYE_RS11785 or ABAYE_RS14150 | -
Acetate kinase | Acetate + ATP C10H12N5O13P3 ⇌ Acetyl phosphate + ADP C10H12N5O10P2 | cytosol | 2.7.2.15, 2.7.2.1 | ABAYE_RS16330 | -
Phosphotransacetylase | Acetyl-CoA + Phosphate ⇌ Acetyl phosphate + Coenzyme A | cytosol | 2.3.1.8 | ABAYE_RS06135 or ABAYE_RS16335 | -
AADb | Acetate + ATP C10H12N5O13P3 ⇌ Acetyl-adenylate + Diphosphate | cytosol | - | ABAYE_RS01415 or ABAYE_RS07465 or ABAYE_RS18700 | -
AADa | Acetyl-adenylate + Coenzyme A ⇌ Acetyl-CoA + AMP C10H12N5O7P | cytosol | - | ABAYE_RS01415 or ABAYE_RS07465 or ABAYE_RS18700 | -
Acetyl-CoA C-acetyltransferase | 2 Acetyl-CoA → Acetoacetyl-CoA + Coenzyme A | cytosol | 2.3.1.9 | ABAYE_RS03690 or ABAYE_RS03735 or ABAYE_RS09825 or ABAYE_RS11665 | -
Lactoylglutathione lyase | Reduced glutathione + Methylglyoxal ⇌ (R)-S-Lactoylglutathione | cytosol | 4.4.1.5 | ABAYE_RS05715 | -
Hydroxyacylglutathione hydrolase | H2O + (R)-S-Lactoylglutathione → Reduced glutathione + H+ + D-Lactate | cytosol | 3.1.2.6 | ABAYE_RS07230 or ABAYE_RS09945 | -

Genes: ABAYE_RS07365, ABAYE_RS18835, ABAYE_RS16330, ABAYE_RS05715, ABAYE_RS06135, ABAYE_RS16335, ABAYE_RS00705, ABAYE_RS18525, ABAYE_RS03690, ABAYE_RS03735, ABAYE_RS09825, ABAYE_RS11665, lldD, ABAYE_RS07230, ABAYE_RS09945, ABAYE_RS14305, ABAYE_RS04630, ABAYE_RS05590, ABAYE_RS01320, ABAYE_RS09980, ABAYE_RS09985, ABAYE_RS05595, ABAYE_RS07685, ABAYE_RS11785, ABAYE_RS14150, ABAYE_RS01415, ABAYE_RS07465, ABAYE_RS18700